# UDP-glucose---glycoprotein glucose phosphotransferase
EC 2.7.8.19
Class: Transferases > Transferring phosphorus-containing groups > Transferases for other substituted phosphate groups
Systematic name: UDP-glucose:glycoprotein-D-mannose glucosephosphotransferase
Also called: UDP-glucose:glycoprotein glucose-1-phosphotransferase; GlcPTase; Glc-phosphotransferase; uridine diphosphoglucose-glycoprotein glucose-1-phosphotransferase

[Reaction]
* UDP-glucose + glycoprotein D-mannose = UMP + glycoprotein 6-(D-glucose-1-phospho)-D-mannose

[Reactions in KEGG]
* UDP-glucose + D-Mannosylglycoprotein <=> UMP + 6-(D-Glucose-1-phospho)-D-mannosylglycoprotein (R04179)

[Substrates]
* UDP-glucose; glycoprotein D-mannose

[Products]
* UMP; glycoprotein 6-(D-glucose-1-phospho)-D-mannose

[Comment]
* Penultimate mannose residues on oligo-mannose type glycoproteins can act as acceptors.

[History]
* EC 2.7.8.19 created 1986

[References]
* Koro LA and Marchase RB. A UDP-glucose:glycoprotein glucose-1-phosphotransferase in embryonic chicken neural retina. Cell 31:739-48 (1982) PMID:6297779
